indophenyl acetate
Electrophorus electricus, Comparative Toxicogenomics Database, MeSH C016519

Interactions in context:
- ACHE protein results in increased hydrolysis of indophenyl acetate (PMID 6849937)
- [Dichlorvos results in increased phosphorylation of ACHE protein] promotes the reaction [ACHE protein results in increased hydrolysis of indophenyl acetate] (PMID 6849937)
